Regulon: UraR regulon
Organism: Cupriavidus taiwanensis
Source: RegPrecise 3
Regulator type: Transcription factor
Size: 9 genes in 4 operons
Method: comparative genomics reconstruction; positions are relative to the first gene's start codon
Biological process: Pyrimidine utilization
Effector: Uracil
Regulator family: GntR/Others
Regulator locus tag: RALTA_A0992
Regulog: UraR - Ralstonia

Regulated operons:
- uraR-pbuT-COG0726-uraO. Sites: TTTGTTGACAAT at -108 (score 5.2); ATTGTCAACAAT at -76 (score 5.2). Genes: uraR (RALTA_A0992): Predicted transcriptional regulator for pyrimidine utilization, GntR family; pbuT (RALTA_A0991): Xanthine/uracil permease; COG0726 (RALTA_A0990): putative polysaccharide deacetylase family protein; uraO (RALTA_A0989): Urate oxidase (EC 1.7.3.3).
- COG1953-hyuE-COG0726. Sites: AATGTTGACAAT at -167 (score 4.5); TTTGTAGACAAT at -112 (score 4.7). Genes: COG1953 (RALTA_B2201): Putative cytosine/uracil/thiamine/allantoin permeases; hyuE (RALTA_B2202): Hydantoin racemase (EC 5.1.99.-); COG0726 (RALTA_B2203): putative polysaccharide deacetylase family protein.
- pucM. Sites: ATTGTTGACAAT at -234 (score 5.2); ATTGTCAACAAA at -202 (score 5.2). Genes: pucM (RALTA_A0993): 5-hydroxyisourate hydrolase (HIUHase).
- atzB. Site: TTTGTGGACAGT at -117 (score 4). Genes: atzB (RALTA_A1283): Guanine deaminase (EC 3.5.4.3); Hydroxydechloroatrazine ethylaminohydrolase (EC 3.5.99.3).
